Relations of Homo sapiens 3-decaprenyl-4,5-dihydroxybenzoic acid in Recon X, through Pathway Commons
The pairs below are inferred automatically from reactions and complexes. Any citations are for those, not for the pair itself.

3-decaprenyl-4,5-dihydroxybenzoic acid is produced from 4-hydroxy-3-all-trans-decaprenylbenzoic acid [PMID 11051212].
3-decaprenyl-4,5-dihydroxybenzoic acid is used to produce 3-decaprenyl-4-hydroxy-5-methoxybenzoic acid [PMID 1965190, 7380842, 10777520]; S-adenosyl-L-homocysteine [PMID 1965190, 7380842, 10777520].
3-decaprenyl-4,5-dihydroxybenzoic acid reacts with S-adenosyl-L-methionine [PMID 1965190, 7380842, 10777520].